galactosidase
Organism: Homo sapiens
Source: OmniPath, functional category of intercellular communication
Parent category: secreted enyzme

Members (2):
1. GLB1L, GLB1L2